Caption: Schematic overview of the quantitative shotgun proteomics results. Shown is a crude outline of the biochemical pathways and cellular processes in which most of the 1116 quantified proteins participate. Boxes next to each pathway or process represent the 47 functional bins, bin numbers as listed in are in gray letters. Bins with underlined numbers and names are significantly enriched in proteins changing in response to heat stress with respect to the total protein population. White boxes are proteins that do not change during heat stress or whose changes are not significant. Red boxes represent proteins increasing, blue boxes proteins decreasing during heat stress. The color intensity indicates the magnitude of change.
Paper: Quantitative Shotgun Proteomics Using a Uniform 15N-Labeled Standard to Monitor Proteome Dynamics in Time Course Experiments Reveals New Insights into the Heat Stress Response of Chlamydomonas reinhardtii. Timo Mühlhaus, et al. Mol Cell Proteomics. 2011 Sep;10(9):M110.004739. PMC3186191, F8
Pathway figure: Schematic overview of the quantitative shotgun proteomics results
